Regulon: SgaR regulon
Species: Photorhabdus luminescens subsp. laumondii TTO1
Database: RegPrecise 3
Biological process: Ascorbate utilization
Effector: Ascorbate-6-phosphate
Regulator family: LacI
Regulator locus tag: plu1978
Regulog: SgaR - Enterobacteriales
Regulator type: Transcription factor
Regulation mode: repressor
Size: 4 genes in 2 operons
Method: comparative genomics reconstruction; positions are relative to the first gene's start codon

Regulated operons:
- sgaR. Sites: AAATGATAGCGCTATCTATG at -177 (score 6.2); TTGTGATAGCGCTATCATTT at -143 (score 6.3). Genes: sgaR (plu1978): Ascorbate utilization transcriptional regulator SgaR, LacI family.
- sgaA-sgaB-sgaT. Sites: AAATGATAGCGCTATCACAA at -115 (score 6.3); CATAGATAGCGCTATCATTT at -81 (score 6.2). Genes: sgaA (plu1979): Ascorbate-specific PTS system, EIIA component (EC 2.7.1.-); sgaB (plu1980): Ascorbate-specific PTS system, EIIB component (EC 2.7.1.69); sgaT (plu1981): Ascorbate-specific PTS system, EIIC component.
